Automatic matches of the figure's words to Homo sapiens gene names (unchecked): ERG, ENG, MIIP, GALP

Caption: Regulation mechanisms and the corresponding metabolic engineering strategies for regulating de novo biosynthesis of sterols and steroids in yeast. A Mechanism and strategies for regulation of the ergosterol synthesis pathway; B Mechanism and strategies for regulation of sterol homeostasis. Enzymes: CoA coenzyme A; Erg10p acetoacetyl-CoA thiolase; Erg13p hydroxymethylglutaryl-coenzyme A synthase; Hmg1/2p hydroxymethylglutaryl-coenzyme A reductase; Erg12p mevalonate kinase; Erg8p phosphomevalonate kinase; Erg19p diphosphomevalonate decarboxylase; Idi1p isopentenyl diphosphate isomerase; Erg20p polyprenyl synthetase; Erg9p squalene synthetase; Erg1p squalene epoxidase; Erg7p lanosterol cyclase/lanosterol synthase; Erg11p cytochrome P450 lanosterol 14α-demethylase; Erg24p sterol C-14 reductase; Erg25p C-4 methyl sterol oxidase; Erg26p sterol C-4 decarboxylases; Erg27p 3-keto-steroid reductase; Erg6p C-24 sterol methyltransferase; Erg2p C-8 sterol isomerase; Erg3p C-5 sterol desaturase; Erg5p C-22 sterol desaturase; Erg4p C24 (28) sterol reductase; Adh2p alcohol dehydrogenase; Ald6p aldehyde dehydrogenase; Acsp acetyl-CoA synthetase; Aclp ATP-citrate lyase; Acc1p/Hfa1p acetyl-CoA carboxylase; Pox1-6p peroxisome acyl-CoA oxidase 1–6; AOX1p alternative oxidase; NOXp NADH oxidase; Are1/2p acyl-CoA sterol acyltransferase; Tgl1p steryl ester hydrolase; Yeh1/2p yeast steryl ester hydrolase; Atf2p acetyltransferase; Say1p steryl acetyl hydrolase; Tgl3/4/5p triacylglycerol lipase; Dga1p diacylglycerol acyltransferase; Pah1p phosphatidic acid phosphohydrolase; Lro1p triacylglycerol synthase; Fld1p seipin involved in LD assembly; Pex30p peroxisome related protein; Pet10p perilipin involved in formation and stability of LDs; Aus1p ABC protein involved in uptake of sterols; Pdr11p pleiotropic drug resistance protein 11. Substrates: HMG-CoA 3-hydroxy-3-methylglutaryl-CoA; P phosphate; PA phosphatidic acid; DAG diacylglycerol; TAG triacylglycerol; SE steryl ester; FFA free fatty acids; CDP-DAG cytidine diphosphate-diacylglycerol; PI phosphatidylinositol; PS phosphatidylserine; PE phosphatidylethanolamine; PC phosphatidylcholine
Paper: Metabolic engineering strategies for de novo biosynthesis of sterols and steroids in yeast. Yuehao Gu, et al. Bioresour Bioprocess. 2021 Dec;8(1):110. PMC10992410, F2
Pathway figure: Metabolic engineering strategies for de novo biosynthesis of sterols and steroids in yeast
